# Vault ribonucleoprotein complex
Type: complex
Organism: Homo sapiens
Identifier: SIGNOR-C643
Members: TEP1, PARP4, MVP

Curated causal relations that act on it:
1. MVP (Major vault protein) is a component of Vault ribonucleoprotein complex (complex).
  Evidence (PMID 38612882; Homo sapiens): In the human genome, four vault RNA paralogues can be distinguished. They are associated with vault complexes, considered the largest ribonucleoprotein complexes. The protein part of these complexes consists of a major vault protein (MVP) and two minor vault proteins (vPARP and TEP1). The name of the complex, as well as vault RNA, comes from the hollow barrel-shaped structure that resembles a vault.
2. PARP4 (Protein mono-ADP-ribosyltransferase PARP4) is a component of Vault ribonucleoprotein complex (complex).
  Evidence (PMID 38612882; Homo sapiens): In the human genome, four vault RNA paralogues can be distinguished. They are associated with vault complexes, considered the largest ribonucleoprotein complexes. The protein part of these complexes consists of a major vault protein (MVP) and two minor vault proteins (vPARP and TEP1). The name of the complex, as well as vault RNA, comes from the hollow barrel-shaped structure that resembles a vault.
3. TEP1 (Telomerase protein component 1) is a component of Vault ribonucleoprotein complex (complex).
  Evidence (PMID 38612882; Homo sapiens): In the human genome, four vault RNA paralogues can be distinguished. They are associated with vault complexes, considered the largest ribonucleoprotein complexes. The protein part of these complexes consists of a major vault protein (MVP) and two minor vault proteins (vPARP and TEP1). The name of the complex, as well as vault RNA, comes from the hollow barrel-shaped structure that resembles a vault.